Malonyl-CoA biosynthesis in Bartonella quintana (strain Toulouse) (Rochalimaea quintana)

Class: Lipid metabolism

Sub-pathway: malonyl-CoA from acetyl-CoA
Step 1 of 1: Acetyl-coenzyme A carboxylase carboxyl transferase subunit beta, gene accD (BQ00320), UniProt Q6G1D3, EC 2.1.3.15
  N(6)-carboxybiotinyl-L-lysyl-[protein] + acetyl-CoA = N(6)-biotinyl-L-lysyl-[protein] + malonyl-CoA [RHEA:54728]
  Location: Cytoplasm
  Evidence for the pathway: by sequence model
